Organism: Homo sapiens
Category: Physiological

## Proteins
5'-nucleotidase (NT5E, P21589)

## Compounds and other labels in the diagram
1-Methylhistidine

Pathway: test2020 (PW123889)